Ansamitocin biosynthetic gene cluster (DoBISCUIT) (part 2 of 3)

Organism: Actinosynnema pretiosum subsp. auranticum; strain ATCC 31565

- asm17 (Ansam_00190, AF453501 34352-35014, +): putative O-methyltransferase. methoxymalonyl-ACP; 2.1 modification addition of extender units; EC 2.1.1.-
  PMID 11996558: Functional expression of genes involved in the biosynthesis of the novel polyketide chain extension unit, methoxymalonyl-acyl carrier protein, and engineered biosynthesis of 2-desmethyl-2-methoxy-6-deoxyerythronolide B. (J Am Chem Soc. , 2002) PMID 12060743: The biosynthetic gene cluster of the maytansinoid antitumor agent ansamitocin from Actinosynnema pretiosum. (Proc Natl Acad Sci U S A. , 2002) Curator's comment: [PMID:11996558](2002) abstract S. lividansで、AT domainsのひとつがmethoxymalonateに特異的なATで置換されているerythromycin PKSのカセットとasm13-17を同時発現すると、予測された位置にmethoxymalonateが取り込まれた6-deoxyerythronolide Bの派生体が産生された。よって、asm13-17はmethoxymalonyl-ACP生合成に十分である。 また、methyltransferaseをコードするasm17を削除すると、そのhydroxy類似体ではなく6-deoxyerythronolide Bが得られたので、伸長unitのmethylationはその取り込みのために必要である。 --- [PMID:12060743](2002) Actinosynnema pretiosum ssp. auranticum ATCC 31565のcosmid libraryから、ansamitocin生合成に必要な2つのgene clustersをクローニング。 <cluster I> Asm17(167aa) : O-Methyltransferase asm13-17はオペロンを形成。 稀なpolyketide鎖伸長unit methoxymalonayl-ACPの形成に関連すると提唱されている。 よってAsm17はansamitocin P-3のC-10でのO-methylationに割り当てられる。 Related Reference ACC P28034 PmId PMID 1894629: Molecular cloning, induction and taxonomic distribution of caffeoyl-CoA 3-O-methyltransferase, an enzyme involved in disease resistance. (J Biol Chem. , 1991) PMID 9037150: Structure of the parsley caffeoyl-CoA O-methyltransferase gene, harbouring a novel elicitor responsive cis-acting element. (Plant Mol Biol. , 1997) Curator's comment: Blast 213t
- asm18 (Ansam_00200, AF453501 35192-37933, +): transcriptional activator. SARP family; 4.1 transcriptional regulator
  PMID 12060743: The biosynthetic gene cluster of the maytansinoid antitumor agent ansamitocin from Actinosynnema pretiosum. (Proc Natl Acad Sci U S A. , 2002) PMID 26572523: Constitutive overexpression of asm18 increases the production and diversity of maytansinoids in Actinosynnema pretiosum. (Appl Microbiol Biotechnol. , 2016) Curator's comment: [PMID: 12060743](2002) Actinosynnema pretiosum ssp. auranticum ATCC 31565のcosmid libraryから、ansamitocin生合成に必要な2つのgene clustersをクローニング。 <cluster I> Asm18(913aa) : Transcriptional activator(Function of homologue) 本文にコメントなし。 --- [PMID: 26572523](2016) abstract SARP family regulator Asm18の機能についての調査。 asm18遺伝子の過剰発現は、asm43, asmA, asm21, asm8の転写レベルを増加させる。
- asm19 (Ansam_00210, AF453501 37959-39095, +): C-3 O-acyltransferase. 3.4 other modification; EC 2.3.1.-
  PMID 12047169: Identification of asm19 as an acyltransferase attaching the biologically essential ester side chain of ansamitocins using N-desmethyl-4,5-desepoxymaytansinol, not maytansinol, as its substrate. (J Am Chem Soc. , 2002) PMID 12060743: The biosynthetic gene cluster of the maytansinoid antitumor agent ansamitocin from Actinosynnema pretiosum. (Proc Natl Acad Sci U S A. , 2002) PMID 14624546: The post-polyketide synthase modification steps in the biosynthesis of the antitumor agent ansamitocin by Actinosynnema pretiosum. (J Am Chem Soc. , 2003) Curator's comment: [PMID:12047169](2002) abstract ansamitocinの強力な抗癌活性は、macrolactam環のC-3-Oにエステル化した短いacyl基に絶対的に依存する。asm19はこのエステル化を触媒するacyltransferaseをコードすると考えられている。 asm19不活化mutant HGF052はansamitocin P-3も、対応するalcohol(maytansinol)も産生せず、N-desmethyl-4,5-desepoxymaytansinolを蓄積する。よって、acylationはansamitocin生合成で最終ステップではない。 生物変換実験とE.coliで発現したrecombinant Asm19を使ったin vitro実験から、Asm19がacyl基質に対しては乱雑だが、alcohol基質に対してはとても特異的で、maytansinol ではなくN-desmethyl-4,5-desepoxymaytansinol を変換することが示された。 --- [PMID:12060743](2002) Actinosynnema pretiosum ssp. auranticum ATCC 31565のcosmid libraryから、ansamitocin生合成に必要な2つのgene clustersをクローニング。 <cluster I> Asm19(378aa) : 3-O-acyltransferase 本文記載内容は[PMID:12047169]の引用。 --- [PMID:14624546](2003) Actinosynnema pretiosumのansamitocin生合成gene clusterにある6genesの機能を、遺伝子不活化とmutantの化学分析によって調査。 それらはそれぞれ halogenase (asm12), carbamoyltransferase (asm21), 20-O-methyltransferase (asm7), 3-O-acyltransferase (asm19), epoxidase (asm11)
- asm20 (Ansam_00220, AF453501 39456-39109, -): hypothetical protein. 5.4 hypothetical protein
  PMID 12060743: The biosynthetic gene cluster of the maytansinoid antitumor agent ansamitocin from Actinosynnema pretiosum. (Proc Natl Acad Sci U S A. , 2002) Curator's comment: Actinosynnema pretiosum ssp. auranticum ATCC 31565のcosmid libraryから、ansamitocin生合成に必要な2つのgene clustersをクローニング。 <cluster I> Asm20(115aa) : Unknown 本文にコメントなし。
- asm21 (Ansam_00230, AF453501 39480-41684, +): carbamoyltransferase. C-7 derivative N-glycosyl moiety; 3.4 other modification; EC 2.1.3.-
  PMID 12060743: The biosynthetic gene cluster of the maytansinoid antitumor agent ansamitocin from Actinosynnema pretiosum. (Proc Natl Acad Sci U S A. , 2002) PMID 14624546: The post-polyketide synthase modification steps in the biosynthesis of the antitumor agent ansamitocin by Actinosynnema pretiosum. (J Am Chem Soc. , 2003) PMID 22195559: Dual carbamoylations on the polyketide and glycosyl moiety by asm21 result in extended ansamitocin biosynthesis. (Chem Biol. , 2011) Curator's comment: [PMID:12060743](2002) Actinosynnema pretiosum ssp. auranticum ATCC 31565のcosmid libraryから、ansamitocin生合成に必要な2つのgene clustersをクローニング。 <cluster I> Asm21(668aa) : O-carbamoyltransferase 配列解析から、ansamitocinの環状carbinolamide基を導入するputative functionを割り当てられている。 --- [PMID:14624546](2003) Actinosynnema pretiosumのansamitocin生合成gene clusterにある6genesの機能を、遺伝子不活化とmutantの化学分析によって調査。 それらはそれぞれ halogenase (asm12), carbamoyltransferase (asm21), 20-O-methyltransferase (asm7), 3-O-acyltransferase (asm19), epoxidase (asm11), N-methyltransferase (asm10) をコードし、ansamitocin形成において6つのPKS後修飾ステップを担う。 asm21 deletion mutantは、19-chloroproansamitocinと20-O-methyl-19-chloroproansamitocinを蓄積。これらにはcarbamoyl基がないことから、asm21はcarbamoyltransferaseをコードする。 --- [PMID:22195559](2011) asm21不活化mutantにおいて4つの産物が蓄積。 20-O-methyl-19-chloroproansamitocin ←固形培地での主要産物 19-chloroproansamitocin ←液体培地での主要産物 14-beta-hydroxy-20-O-methyl-19-chloroisoproansamitocin 14-alpha-hydroxy-20-O-methyl-19-chloroisoproansamitocin Asm21のN末伸長とC末の保存が必要なことを、asm21 mutantの相
- asm22 (Ansam_00240, AF453501 42323-43222, +): putative kanosamine kinase. AHBA; 2.2 modification addition of starter unit
  PMID 12060743: The biosynthetic gene cluster of the maytansinoid antitumor agent ansamitocin from Actinosynnema pretiosum. (Proc Natl Acad Sci U S A. , 2002) Curator's comment: Actinosynnema pretiosum ssp. auranticum ATCC 31565のcosmid libraryから、ansamitocin生合成に必要な2つのgene clustersをクローニング。 <cluster I> Asm22(251aa) : Kinase 配列解析のみ。 PKS starter AHBAの生合成genesのひとつとされている。 Related Reference ACC O52554 NITE Rifam_00340 PmId PMID 11278540: Mutational analysis and reconstituted expression of the biosynthetic genes involved in the formation of 3-amino-5-hydroxybenzoic acid, the starter unit of rifamycin biosynthesis in amycolatopsis Mediterranei S699. (J Biol Chem. , 2001) PMID 12207505: Characterization of the early stage aminoshikimate pathway in the formation of 3-amino-5-hydroxybenzoic acid: the RifN protein specifically converts kanosamine into kanosamine 6-phosphate. (J Am Chem Soc. , 2002) Curator's comment: Blast 16th, id50%, 4e-37 Amycolatopsis mediterranei_rifN RifN [DoBISCUIT]kanosamine kinase --- [PMID: 11278540](2001) rifamycinと関連ansamycinsのPKS starter 3-amino-5-hydroxybenzoic acid (AHBA)の生合成経路について調査。関連遺伝子の不活化、異種性発現、中間体を基質とした反応確認など。 どちらもRifN: kinase rifNは、PKSのstarter unitであるAHBAの合成に必要十分な7genes(rifG, H, J, K, L, M, N)のひとつだが、rifH, G, Jと異なりshikimate pathway関連遺伝子には似ていない。 rifN mutantの実験から、AHBA生合成の早期段階で作用し、aminoDAHP形成か、それより前で関与することが示唆されている。 --- [PMID: 12207505](2002) rifNについての実験論文。 E.coliでHis6 fusion proteinとして過剰発現、精製したRifNの基質特異性を様々な糖で確認。kanosamineのみが反応し、この反応生成物をNMRなどで解析したところ、kanos
- asm23 (Ansam_00250, AF453501 43921-43487, -): putative aminodehydroquinate dehydratase. AHBA; 2.2 modification addition of starter unit
  PMID 12060743: The biosynthetic gene cluster of the maytansinoid antitumor agent ansamitocin from Actinosynnema pretiosum. (Proc Natl Acad Sci U S A. , 2002) Curator's comment: Actinosynnema pretiosum ssp. auranticum ATCC 31565のcosmid libraryから、ansamitocin生合成に必要な2つのgene clustersをクローニング。 <cluster I> Asm23(144aa) : aDHQ dehydratase 配列解析のみ。 PKS starter AHBAの生合成genesのひとつで、 5-deoxy-5-amino-3-dehydroquinate (aminoDHQ) → aminoDHS へのdehydrationを触媒するとされている。 Related Reference ACC Q7BUF8 NITE Rifam_00600 PmId PMID 11278540: Mutational analysis and reconstituted expression of the biosynthetic genes involved in the formation of 3-amino-5-hydroxybenzoic acid, the starter unit of rifamycin biosynthesis in amycolatopsis Mediterranei S699. (J Biol Chem. , 2001) Curator's comment: Blast 12th, id76%, 1e-53 Amycolatopsis mediterranei_rifJ Aminodehydroquinate dehydratase [DoBISCUIT]putative aminodehydroquinate dehydratase rifH, -G, and -J genesの遺伝子産物は shikimate biosynthesis pathwayに関連する酵素に似ている。rifH, G, Jの各mutantは成長に影響を与えないので、shikimate pathwayに直接関連しないことがわかる。また、mutantでもrifamycin B産生をある程度保つことから、shikimate pathwayのgeneが代替していると考えられる。 ACC P43877 PmId PMID 8170389: Characterization of a 3-dehydroquinase gene from Actinobacillus pleuropneumoniae with homology to the eukaryotic genes qa-2 and QUTE. (Mol Microbiol. , 1994) Curator's comment: Blast 27th, id47%, 4e-29 Actinobacillus pleuropneumoniae_aroQ 3-dehydroquinate dehydratase(EC 4.2.1.10) HAMAP MF_00169 template 大腸菌aroD(classII)を相補するものとしてクローニングされた。aroD
- asm24 (Ansam_00260, AF453501 44141-45307, +): putative 3-amino-5-hydroxybenzoic acid synthase/UDP-3-keto-D-glucose aminotransferase putative AHBA synthase/UDP-3-keto-D-glucose aminotransferase. AHBA; 2.2 modification addition of starter unit; EC 4.2.1.144
  PMID 12060743: The biosynthetic gene cluster of the maytansinoid antitumor agent ansamitocin from Actinosynnema pretiosum. (Proc Natl Acad Sci U S A. , 2002) Curator's comment: Actinosynnema pretiosum ssp. auranticum ATCC 31565のcosmid libraryから、ansamitocin生合成に必要な2つのgene clustersをクローニング。 <cluster I> Asm24(388aa) : AHBA synthase PKS starter AHBAの生合成genesのひとつで、 5-deoxy-5-amino-3-dehydroshikimate (aminoDHS) → AHBA へのdehydrationを触媒するとされている。 asmAB PKS genesと一緒に転写されるかもしれない。 AHBA synthase geneはcluster II にもある(asm43)。 asm24はA. mediterraneiのrifK mutantを相補してrifamycin産生を回復することから、asm43はE.coli発現タンパクでのAHBA synthase活性を実証したことから、両方とも機能的に能力があることが示された(unpublished data)。 Related Reference ACC O52552 NITE Rifam_00310 PmId PMID 9497318: 3-Amino-5-hydroxybenzoic acid synthase, the terminal enzyme in the formation of the precursor of mC7N units in rifamycin and related antibiotics. (J Biol Chem. , 1998) PMID 10433690: Crystal structure of 3-amino-5-hydroxybenzoic acid (AHBA) synthase. (Biochemistry. , 1999) PMID 12207505: Characterization of the early stage aminoshikimate pathway in the formation of 3-amino-5-hydroxybenzoic acid: the RifN protein specifically converts kanosamine into kanosamine 6-phosphate. (J Am Chem Soc. , 2002) PMID 21081954: The biosynthesis of 3-amino-5-hydroxybenzoic acid (AHBA), the precursor of mC7N units in ansamycin and mitomycin antibiotics: a review. (J Antibiot (Tokyo). , 2011) Curator's comment: Blast 22nd, id70%, 1e-147 Amycolatopsis mediterranei_rifK RifK [DoBISCUIT]A
- asmA (Ansam_00270, AF453501 45706-59760, +): polyketide synthase. 1.1 PKS
  modules and substrates: 0; 1 methylmalonyl-CoA; 2 malonyl-CoA
  domain order (lower case is inactive): A - PCP - KS - AT - DH - ER - KR - ACP - KS - AT - DH - KR - ACP
  PMID 12060743: The biosynthetic gene cluster of the maytansinoid antitumor agent ansamitocin from Actinosynnema pretiosum. (Proc Natl Acad Sci U S A. , 2002) PMID 16927319: Determination of the cryptic stereochemistry of the first PKS chain-extension step in ansamitocin biosynthesis by Actinosynnema pretiosum. (Chembiochem. , 2006) Curator's comment: [PMID:12060743](2002) Actinosynnema pretiosum ssp. auranticum ATCC 31565のcosmid libraryから、ansamitocin生合成に必要な2つのgene clustersをクローニング。 <cluster I> AsmA(4684aa, 483.1 kDa) Polyketide synthase Loading : ADE(carboxylic acid: ACP ligase) ACP Module 1 : KS AT DH ER KR ACP Module 2 : KS AT DH KR ACP S. coelicolorでの異種性発現において、 asmA + rif AHBA合成genes = 関連産物なし asmAB + rif AHBA合成genes = N-acetyl triketide蓄積 よってAsmAの産物は次のKSに移動されるときだけその同族のACP2から放出されうるが、基質(glycolate unit)を欠いているためさらに加工されないと示唆される。 -- 3-amino-5-hydroxybenzoic acid (AHBA)はstarter unit. --- [PMID:16927319](2006) AHBA非産生mutantとN-acetylcysteamine (SNAC) thioestersを用いて立体配置を確認。 最初の鎖伸長ステップで同じ基質(AHBA と methylmalonyl-CoA)を使用するansamitocinとgeldanamycinでは、どちらでもSではなくR enantiomerを利用する。 triketide SNACでの実験もしているが、はっきりした結果には至っていない。
- asmB (Ansam_00280, AF453501 59785-69006, +): polyketide synthase. 1.1 PKS
  modules and substrates: 3 methoxymalonyl-ACP; 4 malonyl-CoA
  domain order (lower case is inactive): KS - AT - DH - KR - ACP - KS - AT - ACP
  PMID 12060743: The biosynthetic gene cluster of the maytansinoid antitumor agent ansamitocin from Actinosynnema pretiosum. (Proc Natl Acad Sci U S A. , 2002) PMID 19292483: Timing of the Delta(10,12)-Delta(11,13) double bond migration during ansamitocin biosynthesis in Actinosynnema pretiosum. (J Am Chem Soc. , 2009) Curator's comment: [PMID:12060743](2002) Actinosynnema pretiosum ssp. auranticum ATCC 31565のcosmid libraryから、ansamitocin生合成に必要な2つのgene clustersをクローニング。 <cluster I> AsmB(3073aa, 313.2 kDa) Polyketide synthase Module 3 : KS AT DH KR ACP Module 4 : KS AT ACP asmB deletion mutantではansamitocin P-3やansamitocin派生体の産生なし。よって、このcluster I はansamitocin形成に必要であることが確認された。 S. coelicolorでの異種性発現において、 asmA + rif AHBA合成genes = 関連産物なし asmAB + rif AHBA合成genes = N-acetyl triketide蓄積 よってAsmAの産物は次のKSに移動されるときだけその同族のACP2から放出されうるが、基質(glycolate unit)を欠いているためさらに加工されないと示唆される。 -- 3-amino-5-hydroxybenzoic acid (AHBA)はstarter unit. --- [PMID:19292483](2009) AHBA非産生mutant A. pretiosumをSNAC thioestersで相補することで、普通でない配置のDelta(11,13) diene systemが導入されるタイミングを確認している。 この結果から、asmPKS module 3での新生polyketide加工の際に設置され、ansamitocin P-3と同じ配置になったものしかKS4は受け入れないことがわかった。 最終的なdiene systemは、vinylogous syn-eliminatinによって、module 3 のDHでのdehydration stepの際に設置されると提唱している。
- asm25 (Ansam_00290, AF453501 69084-70292, +): UDP-glucose N-glycosyltransferase. derivative; 2.3 modification addition of sugar moiety
  PMID 12060743: The biosynthetic gene cluster of the maytansinoid antitumor agent ansamitocin from Actinosynnema pretiosum. (Proc Natl Acad Sci U S A. , 2002) PMID 18721757: Amide N-glycosylation by Asm25, an N-glycosyltransferase of ansamitocins. (Chem Biol. , 2008) Curator's comment: [PMID:12060743](2002) Actinosynnema pretiosum ssp. auranticum ATCC 31565のcosmid libraryから、ansamitocin生合成に必要な2つのgene clustersをクローニング。 <cluster I> Asm25(402aa) : Glycosyltransferase 配列解析のみ。 過去文献を引用してasm41と共にglycosylation/deglycosylation excretion systemの一部かもしれないと述べられているが、後に別の機能がわかっている。 --- [PMID:18721757](2008) N-methyl基の代わりにmacrolactam amide nitrogenに付着したbeta-D-glucosyl基を持っているansamitocinoside P-3 (AGP-3)を分離。 このmacrolactam amide N-glycosylationをAsm25が担うことを、遺伝子不活化、相補により同定。 また、E.coliで発現して得られたAsm25タンパクを用いて最適反応条件、基質特異性について調査。 基質として最も好まれたのはN-desmethyl-ansamitocin P-2。いくつかのansamycinsと合成indolin-2-onesも基質として受け入れられるが、糖はUDP-Gluしか使えない。 各産物のAntifungal and Antitumor活性も測定している。
- asm26 (Ansam_00300, AF453501 70630-70388, -): hypothetical protein. 5.4 hypothetical protein
  PMID 12060743: The biosynthetic gene cluster of the maytansinoid antitumor agent ansamitocin from Actinosynnema pretiosum. (Proc Natl Acad Sci U S A. , 2002) Curator's comment: Actinosynnema pretiosum ssp. auranticum ATCC 31565のcosmid libraryから、ansamitocin生合成に必要な2つのgene clustersをクローニング。 <cluster I> Asm26(80aa) : Acyl carrier protein(Function of homologue) 本文に詳細記載なし。
- asm27 (Ansam_00310, AF453501 70810-71835, +): putative oxidoreductase. 5.1 general function
  PMID 12060743: The biosynthetic gene cluster of the maytansinoid antitumor agent ansamitocin from Actinosynnema pretiosum. (Proc Natl Acad Sci U S A. , 2002) Curator's comment: Actinosynnema pretiosum ssp. auranticum ATCC 31565のcosmid libraryから、ansamitocin生合成に必要な2つのgene clustersをクローニング。 <cluster I> Asm27(341aa) : Glucose 1-dehydrogenase(Function of homologue) 本文にコメントなし。 Family/Domain FD IPR002198 Curator's comment: [IPR002198] Short-chain dehydrogenase/reductase SDR (Family) Molecular Function: oxidoreductase activity
- asm28 (Ansam_00320, AF453501 72354-71890, -): hypothetical protein. 5.4 hypothetical protein
  PMID 12060743: The biosynthetic gene cluster of the maytansinoid antitumor agent ansamitocin from Actinosynnema pretiosum. (Proc Natl Acad Sci U S A. , 2002) Curator's comment: Actinosynnema pretiosum ssp. auranticum ATCC 31565のcosmid libraryから、ansamitocin生合成に必要な2つのgene clustersをクローニング。 <cluster I> Asm28(154aa) : Unknown 本文にコメントなし。
- asm29 (Ansam_00330, AF453501 73083-72502, -): putative TetR family transcriptional regulator. 4.1 transcriptional regulator
  PMID 12060743: The biosynthetic gene cluster of the maytansinoid antitumor agent ansamitocin from Actinosynnema pretiosum. (Proc Natl Acad Sci U S A. , 2002) PMID 19609582: Constitutive overexpression of asm2 and asm39 increases AP-3 production in the actinomycete Actinosynnema pretiosum. (J Ind Microbiol Biotechnol. , 2009) Curator's comment: [PMID:12060743](2002) Actinosynnema pretiosum ssp. auranticum ATCC 31565のcosmid libraryから、ansamitocin生合成に必要な2つのgene clustersをクローニング。 <cluster I> Asm29(193aa) : Transcriptional regulator(Function of homologue) 本文にコメントなし。 --- [PMID:19609582](2009) putative transcriptional regulators asm2, asm29, and asm34と、putative regulatory protein asm39をsingle-site integrative vector pAP40 と multicopy replicative vector pREPにクローニング。 これをA. pretiosumへ戻して恒常的過剰産生させ、ansamitocin産生量への影響を見ている。 H. avellaneaへの感受性に基づいたansamitocin bioassayでの抑制指数は、replicative vectorでのasm29過剰発現で1.1倍の控えめな増加を示した。integrative vectorでは有意差なし。 自発的な高産生株A. pretiosum mutantではasm29がupregulateされていることがマイクロアレイ解析で示されている(unpublished data)。 Family/Domain FD IPR001647 Curator's comment: [IPR001647] DNA-binding HTH domain, TetR-type (Domain)
- asm30 (Ansam_00340, AF453501 73229-76246, +): putative bifunctional cytochrome P450/NADPH--cytochrome P450 reductase. 5.1 general function
  note: bifunctional protein
  PMID 12060743: The biosynthetic gene cluster of the maytansinoid antitumor agent ansamitocin from Actinosynnema pretiosum. (Proc Natl Acad Sci U S A. , 2002) PMID 14624546: The post-polyketide synthase modification steps in the biosynthesis of the antitumor agent ansamitocin by Actinosynnema pretiosum. (J Am Chem Soc. , 2003) Curator's comment: [PMID:12060743](2002) Actinosynnema pretiosum ssp. auranticum ATCC 31565のcosmid libraryから、ansamitocin生合成に必要な2つのgene clustersをクローニング。 <cluster I> Asm30(1005aa) : Cytochrome P450 配列解析のみ。 ansamitocin形成でC-4/C-5 epoxidationを担うと考えられている。 この反応の代替候補としてAsm11が挙げられている。 --- [PMID:14624546](2003) Actinosynnema pretiosumのansamitocin生合成gene clusterにある6genesの機能を、遺伝子不活化とmutantの化学分析によって調査。 それらはそれぞれ halogenase (asm12), carbamoyltransferase (asm21), 20-O-methyltransferase (asm7), 3-O-acyltransferase (asm19), epoxidase (asm11), N-methyltransferase (asm10) をコードし、ansamitocin形成において6つのPKS後修飾ステップを担う。 insertionによるasm30不活化mutantでもansamitocin P-3を形成できたので、機能不明。 Related Reference ACC P14779 PmId PMID 2544578: ( , ) PMID 1727637: ( , ) Curator's comment: Blast 9th, id40%, 0.0 Bacillus megaterium_cyp102A1 Bifunctional P-450/NADPH-P450 reductase Alternative name: Cytochrome P450(BM-3) >Including the following 2 domains: 1.Cytochrome P450 102 (EC=1.14.14.1) 2.NADPH--cytochrome P450 reductase (EC=1.6.2.4) reductase domainはNADP → cytochrome P450への電子伝達に要求される。 --- [PMID:2544578](1989) P-450BM-3のクローニング、配列解析。 P-450 domainのC末に連結したreductase domainあり。 --- [PMID:1727637](1992) P45
- asm31 (Ansam_00350, AF453501 77332-76286, -): putative RNA polymerase sigma factor. 5.1 general function
  PMID 12060743: The biosynthetic gene cluster of the maytansinoid antitumor agent ansamitocin from Actinosynnema pretiosum. (Proc Natl Acad Sci U S A. , 2002) Curator's comment: Actinosynnema pretiosum ssp. auranticum ATCC 31565のcosmid libraryから、ansamitocin生合成に必要な2つのgene clustersをクローニング。 <cluster I> Asm31(348aa) : Sigma factor(Function of homologue) 本文にコメントなし。 Related Reference ACC Q59553 PmId PMID 7746156: ( , ) Curator's comment: Blast 189th, id60%, 1e-92 Mycobacterium smegmatis_mysB RNA polymerase sigma factor abstract: major sigma factorsをコードする保存されたfamilyに類似性を示すM. smegmatis genes 2つを同定。 B. subtilis promoterとのM. smegmatis RNA polymerase holoenzymeの転写開始能力が、sigma factor(s)の存在に依存することが示された。 Family/Domain FD IPR014284, IPR000943 Curator's comment: [IPR014284] RNA polymerase sigma-70 (Domain) [IPR000943] RNA polymerase sigma-70 factor (Domain) Molecular Function: ・DNA binding ・sequence-specific DNA binding transcription factor activity ・sigma factor activity